Regulon: CcpA regulon
Species: Streptococcus gordonii str. Challis substr. CH1
Database: CollecTF
Regulator gene: A8AWB2

Repressed targets (1):
- SGO_0292: site CTTGAAGCGTTTTCAT at NC_009785.1:312059-312074, Ad-hoc quantitative phenotype observation, Consensus search, EMSA, qRT-PCR [RNA], Site directed mutagenesis, PMID 21571883; site ATGGAAATGTTTTCAA at NC_009785.1:312081-312096, Ad-hoc quantitative phenotype observation, Consensus search, EMSA, qRT-PCR [RNA], Site directed mutagenesis, PMID 21571883
